A drug

Properties
- Formula: C11H14N4O4
- Exact mass: 266.1015
- Mol weight: 266.25

Efficacy
- Antineoplastic, Purine nucleoside phosphorylase (PNP) inhibitor

Targets
- PNP

Pathways of the targets
- Purine metabolism (hsa00230)
- Pyrimidine metabolism (hsa00240)
- Nicotinate and nicotinamide metabolism (hsa00760)

This drug is Forodesine (USAN/INN).
KEGG drug D06596
Also called: Fodosine (TN)

Classification
- Target-based classification of drugs > Enzymes > Transferases (EC2) > Pentosyltransferases > PNP

Comment
- Treatment of T-Cell malignancies such as acute lymphoblastic leukemia (ALL) and cutaneous T-Cell lymphoma (CTCL)
- Chemical structure group: DG01392
- Product (DG01392): D04245<JP>

Cross-references
- CAS: 209799-67-7
- PubChem: 47208247
- PDB-CCD: IMH[PDBj]
- LigandBox: D06596
